Regulon: LexA regulon
Species: Corynebacterium kroppenstedtii DSM 44385
Database: RegPrecise 3
Biological process: SOS response
Effector: DNA damage
Regulator family: LexA
Regulator locus tag: ckrop_1088
Regulog: LexA - Corynebacteriaceae
Regulator type: Transcription factor
Regulation mode: repressor
Size: 11 genes in 7 operons
Method: comparative genomics reconstruction; positions are relative to the first gene's start codon

Regulated operons:
Operon helZ-cg1317-sbcD-sbcC
  Site: TCGAAAATATGTTCGA at -117 (score 5.6)
  helZ (ckrop_1305): SNF2 family DNA/RNA helicase
  cg1317 (ckrop_1304): SWF/SNF family helicase
  sbcD (ckrop_1303): DNA repair exonuclease SbcD
  sbcC (ckrop_1302): ATPase involved in DNA repair
Operon cg2381
  Site: TCGAATATAAGTTCGA at -179 (score 4.9)
  cg2381 (ckrop_0735): Conserved hypothetical protein
Operon putP
  Site: TCGAACATATTTTCGA at -252 (score 5.2)
  putP (ckrop_1307): Sodium/proline symporter
Operon recA-recX
  Site: TCGAACATACGTTTGC at -245 (score 4.5)
  recA (ckrop_1113): Recombination protein RecA
  recX (ckrop_1111): Recombination regulator RecX
Operon dnaE2
  Site: TCGAACACGCGTACTA at -191 (score 5)
  dnaE2 (ckrop_0333): Error-prone DNA polymerase
Operon divS
  Site: GGGATGAGATGTTCGA at -52 (score 4)
  divS (ckrop_2122): SOS-inducible cell-division suppressor
Operon lexA
  Site: TCGAACATGTGCGATC at -213 (score 4)
  lexA (ckrop_1088): SOS-response repressor LexA
